si:dkey-224e22.2 (ZFIN:ZDB-GENE-061207-59)
Organism: Danio rerio
Type: Gene Ontology causal activity model

Annotated activities:
- si:dkey-224e22.2 acts causally upstream of or within cilium organization [mutant phenotype: PMID 25139857]
- si:dkey-224e22.2 acts causally upstream of or within cilium assembly [mutant phenotype: PMID 25139857]
Other statements:
- si:dkey-224e22.2 (located in ciliary base) [direct assay: PMID 25139857]